Participants:
- propan-2-ol: CHEBI:17824; formula C3H8O, charge 0; SMILES CC(C)O
- NAD(+) [NAD(1−)]: CHEBI:57540; formula C21H26N7O14P2, charge -1; SMILES NC(=O)c1ccc[n+]([C@@H]2O[C@H](COP(=O)([O-])OP(=O)([O-])OC[C@H]3O[C@@H](n4cnc5c(N)ncnc54)[C@H](O)[C@@H]3O)[C@@H](O)[C@H]2O)c1
- acetone: CHEBI:15347; formula C3H6O, charge 0; SMILES CC(C)=O
- NADH [NADH(2−)]: CHEBI:57945; formula C21H27N7O14P2, charge -2; SMILES NC(=O)C1=CN([C@@H]2O[C@H](COP(=O)([O-])OP(=O)([O-])OC[C@H]3O[C@@H](n4cnc5c(N)ncnc54)[C@H](O)[C@@H]3O)[C@@H](O)[C@H]2O)C=CC1
- H(+) [hydron]: CHEBI:15378; formula H, charge 1; SMILES [H+]
Reaction SMILES (left to right): CC(C)O.NC(=O)C1=CC=C[N+]([C@@H]2O[C@H](COP(=O)([O-])OP(=O)([O-])OC[C@H]3O[C@@H](N4C=NC5=C4N=CN=C5N)[C@H](O)[C@@H]3O)[C@@H](O)[C@H]2O)=C1>>CC(C)=O.NC(=O)C1=CN([C@@H]2O[C@H](COP(=O)([O-])OP(=O)([O-])OC[C@H]3O[C@@H](N4C=NC5=C4N=CN=C5N)[C@H](O)[C@@H]3O)[C@@H](O)[C@H]2O)C=CC1.[H+]
Status: approved, chemically balanced.

Enzymes curated in Swiss-Prot (10 proteins, 7 organisms):
- Homo sapiens (Human): ADH1B, Alcohol dehydrogenase 1B (P00325; physiological direction left-to-right; experimental; PMID:3676282); ADH1C, Alcohol dehydrogenase 1C (P00326; physiological direction left-to-right; experimental; PMID:3676282); ADH1A, Alcohol dehydrogenase 1A (P07327; physiological direction left-to-right; by similarity)
- Macaca mulatta (Rhesus macaque): ADH1A, Alcohol dehydrogenase 1A (P28469; physiological direction left-to-right; experimental; PMID:1618764)
- Moraxella sp. (strain TAE123): adh, Alcohol dehydrogenase (Q8GIX7; physiological direction left-to-right; experimental; PMID:9660191)
- Saccharomyces cerevisiae (strain ATCC 204508 / S288c) (Baker's yeast): ADH1, Alcohol dehydrogenase 1 (P00330; physiological direction left-to-right; experimental; PMID:170911, PMID:4352908, PMID:8463307)
- Pan troglodytes (Chimpanzee): ADH1B, Alcohol dehydrogenase 1B (Q5R1W2; physiological direction left-to-right; by similarity)
- Papio hamadryas (Hamadryas baboon): ADH1C, Alcohol dehydrogenase 1C (O97959; physiological direction left-to-right; by similarity); ADH1B, Alcohol dehydrogenase 1B (P14139; physiological direction left-to-right; by similarity)
- Pongo abelii (Sumatran orangutan) (Pongo pygmaeus abelii): ADH1A, Alcohol dehydrogenase 1A (Q5RBP7; physiological direction left-to-right; by similarity)

Literature: PMID:14645271, PMID:10600649, PMID:9660191

These participants make up RHEA:41984: propan-2-ol + NAD(+) = acetone + NADH + H(+)
Gene Ontology function: GO:0004022 alcohol dehydrogenase (NAD+) activity
Cross-references: KEGG R10703; MetaCyc RXN-17571
Specific form of: a secondary alcohol + NAD(+) = a ketone + NADH + H(+) (RHEA:10740)
